Pathway figure: Insights on the Multifaceted Roles of Wild-Type and Mutated Superoxide Dismutase 1 in Amyotrophic Lateral Sclerosis Pathogenesis
Paper: Insights on the Multifaceted Roles of Wild-Type and Mutated Superoxide Dismutase 1 in Amyotrophic Lateral Sclerosis Pathogenesis. Valentina Rubino, et al. Antioxidants (Basel). 2023 Sep;12(9):1747. PMC10525763, F1

Caption: A scheme of SOD1 involvement in antigen-dependent T cell response. Recognition of antigen by TCR, inside MHC complex expressed on the surface of the Antigen Presenting Cell, induces rapid recruitment of SOD1 molecules near the TCR clusters; this phenomenon is accompanied by increased SOD1-mRNA, followed by SOD1 export by a microvesicle pathway. Extracellular SOD1 has been observed to mediate enhanced IL17 production by activated T lymphocytes. This effect depends on enzymatic activity of SOD1; the involvement of IL17 in induction/maintenance of chronic proinflammatory processes has been extensively studied by others. The image has been partially created by using BioRender.com.
